Molecular mechanisms of the HVD
Time Domains of the Hypoxic Ventilatory Response and Their Molecular Basis. Matthew E. Pamenter, et al. Compr Physiol. ;6(3):1345-1385. PMC4934681, Figure 6

Molecular mechanisms of the HVD. Acute hypoxia of 5 to 30 min leads to a decrease in ventilatory drive, or a hypoxic apnea. The underlying mechanism of this HVR is poorly understood but evidence indicates mediation at both the peripheral chemoreceptors (A) and within the CNS (B). (A) At the peripheral chemoreceptors, DA release may inhibit hypoxia-mediated carotid body depolarization and reduce carotid sinus nerve activity and thus downstream phrenic nerve activity. (B) At the synapse between the carotid sinus nerve and NTS second-order neurons, GABA accumulation due to chronic activation of GABAergic interneurons or conversion of excessive synaptic glutamate to GABA by GAD inhibits the electrical excitability and downstream phrenic nerve activation. DA may act on either the carotid sinus nerve afferent or GABAergic interneurons to decrease GABA accumulation via these putative pathways. Activation of adenosine and opioid receptors has also been implicated in this pathway, potentially via inhibition of glutamatergic NMDAR activity mediated by inhibitory g protein signaling. (C) Physiologically, STP manifests as decreased ventilation (data shown are from hypoxic chemodenervated dogs; adapted from () with permission.
